MNXR163157: UDP-3-O-(3-hydroxypalmitoyl)glucosamine acyltransferase (Synechococcus elongatus 7942)

Reaction: UDP-2,3-bis(3-hydroxyhexadecanoyl)glucosamine + acyl carrier protein = UDP-3-O-(3-hydroxyhexadecanoyl)-D-glucosamine + R-3-hydroxypalmitoyl-[acyl-carrier protein]
Not balanced or not checked.
Compounds:
- UDP-2,3-bis(3-hydroxyhexadecanoyl)glucosamine (MNXM1094334; biggM:u23ga2)
- acyl carrier protein (named as in the source reaction)
- UDP-3-O-(3-hydroxyhexadecanoyl)-D-glucosamine (MNXM1094338; biggM:u3hga2)
- R-3-hydroxypalmitoyl-[acyl-carrier protein] (MNXM733096; biggM:3hpalmACP), C27H51N2O9PS*, charge -1, SMILES [*]OP(=O)([O-])OCC(C)(C)C(O)C(=O)NCCC(=O)NCCSC(=O)CC(O)CCCCCCCCCCCCC

The same reaction in each source database:
- BiGG U23GAAT2 (UDP-3-O-(3-hydroxypalmitoyl)glucosamine acyltransferase (Synechococcus elongatus 7942)): Acyl carrier protein + H+ + UDP-2,3-bis(3-hydroxyhexadecanoyl)glucosamine = R-3-hydroxypalmitoyl-[acyl-carrier protein] + UDP-3-O-(3-hydroxyhexadecanoyl)-D-glucosamine
